Complex: C/EBPalpha-HNF6 complex
Species: Homo sapiens
Database: CORUM
Description: Formation of the C/EBPalpha-HNF6 protein complex required the HNF6 cut domain and the C/EBPalpha activation domain (AD) 1/AD2 sequences. The C/EBPalpha-HNF6 protein complex stimulates recruitment of the CBP coactivator protein for expression of Foxa2.
Functions: nucleus; positive regulation of DNA-templated transcription
Purification: affinity chromatography technology; coimmunoprecipitation
Reference: PMID 16440369

Subunits (2):
- CEBPA (CCAAT enhancer binding protein alpha): CCAAT/enhancer-binding protein alpha
- ONECUT1 (one cut homeobox 1): Hepatocyte nuclear factor 6
